Trim28 (tripartite motif-containing 28)
Mus musculus, PhosphoSitePlus regulatory sites

Protein type: EC 6.3.2.-; KINASE; Kinase, protein; Ligase; Nuclear receptor co-regulator; Protein kinase, atypical; SUMO LIGASE; SUMO ligase; Transcription, coactivator/corepressor; UBIQUITIN LIGASE; Ubiquitin conjugating system; Ubiquitin ligase
UniProt: Q62318

Modified sites with a known effect (8):
- S473 phosphorylation: SGMKRSRsGEGEVSG | function: molecular association, regulation; intracellular localization | process: cell cycle regulation; transcription, induced; signaling pathway regulation; transcription, altered; DNA repair, induced; cell differentiation, induced; chromatin organization, altered; cell growth, induced; transcription, inhibited | protein binding: HDAC11 (disrupted); CBX1 (disrupted); EHMT2 (disrupted) | note: increase skeletal muscle size and regulates function through RSmTOR signaling;  induce hypertrophy | PMID 18590578; 22205726; 25737281; 33619215; 33657380
- K554 sumoylation: LPGMAIVkEEETEAA | process: transcription, inhibited | PMID 17298944
- K575 sumoylation: APEGPETkPVLMPLT | process: transcription, inhibited | PMID 17298944
- K676 sumoylation: CHVLPDLkEEDGSLS | process: transcription, inhibited | PMID 17298944
- K750 sumoylation: IRARLQEkLSPPYSS | process: transcription, inhibited | PMID 17298944
- K779 sumoylation: FNKLTEDkADVQSII | process: transcription, inhibited | PMID 17298944
- K804 sumoylation: NDAFGDTkFSAVLVE | process: transcription, inhibited | PMID 17298944
- S824 phosphorylation: LPSAGLSsQELSGPG | function: intracellular localization | process: DNA repair, induced | PMID 22205726
